Organism: Caldanaerobacter subterraneus subsp. tengcongensis (strain DSM 15242 / JCM 11007 / NBRC 100824 / MB4) (Thermoanaerobacter tengcongensis)

Sub-pathway: D-fructose 6-phosphate from N-acetylneuraminate
Step 3 of 5: N-acetylmannosamine-6-phosphate 2-epimerase, gene nanE (TTE2420), UniProt Q8R7I7, EC 5.1.3.9
  an N-acyl-D-mannosamine 6-phosphate => an N-acyl-D-glucosamine 6-phosphate [RHEA:23932]
  aldehydo-N-acetyl-D-mannosamine 6-phosphate => N-acetyl-D-glucosamine 6-phosphate [RHEA:25257]
  Evidence for the pathway: by sequence model
Step 5 of 5: Glucosamine-6-phosphate deaminase, gene nagB (TTE1023), UniProt Q8R5T0, EC 3.5.99.6
  alpha-D-glucosamine 6-phosphate + H2O = beta-D-fructose 6-phosphate + NH4(+) [RHEA:12172]
  Function: Catalyzes the reversible isomerization-deamination of glucosamine 6-phosphate (GlcN6P) to form fructose 6-phosphate (Fru6P) and ammonium ion.
  Evidence for the pathway: by sequence model

Pathway: N-acetylneuraminate degradation (amino-sugar metabolism) in Caldanaerobacter subterraneus subsp. tengcongensis (strain DSM 15242 / JCM 11007 / NBRC 100824 / MB4) (Thermoanaerobacter tengcongensis).
